Pentaerythritol Tetranitrate
Mus musculus, Comparative Toxicogenomics Database, MeSH D010417

Pentaerythritol Tetranitrate results in increased expression of mRNA:
- Hmox1 (PMID 17092343)

Interactions in context:
- [ALDH2 protein affects the metabolism of and results in increased susceptibility to Pentaerythritol Tetranitrate] which results in increased abundance of Nitric Oxide (PMID 21156756)
- ALDH2 protein results in increased metabolism of Pentaerythritol Tetranitrate (PMID 21156756)
- [ALDH2 protein results in increased metabolism of Pentaerythritol Tetranitrate] which results in increased chemical synthesis of pentrinitrol (PMID 21156756)
- ALDH2 protein results in increased susceptibility to Pentaerythritol Tetranitrate (PMID 21156756)
